Organism: Oceanicaulis alexandrii HTCC2633
Source: RegPrecise 3
Regulator type: RNA regulatory element
Size: 1 genes in 1 operons
Method: comparative genomics reconstruction; positions are relative to the first gene's start codon

Regulated operons:
Operon ykkC
  Element: CCTGAGAGGACGACC... at -70 (score 41.2)
  ykkC (OA2633_14446): Quaternary ammonium compound-resistance protein sugE

Regulon: mini-ykkC regulon
Biological process: Multidrug resistance
Regulator family: RF01068
Regulog: mini-ykkC - Rhodobacterales
